CYP3A4 (Homo sapiens): relations recorded in Comparative Toxicogenomics Database (part 2 of 2)
This database curates links between chemicals and genes. Its gene-to-gene pairs are inferred by rule, often only because both genes are linked to the same chemical, so the cited papers may not show a direct effect.

CYP3A4 controls expression of SOD1 [PMID 26958860]; SOD2 [PMID 26958860]; STAG2 [PMID 33884520]; STAT1 [PMID 33884520]; TLK1 [PMID 33884520]; TNF [PMID 22785256]; TOP2A [PMID 29616291, 33884520]; TOPBP1 [PMID 33884520]; TP53 [PMID 33884520]; VEGFA [PMID 21566342]; WEE1 [PMID 33884520].
CYP3A4 controls production of (3-phenoxyphenyl)methanol [PMID 24548679]; 1,4-naphthoquinone [PMID 16243959]; 1-hydroxymidazolam [PMID 12401345, 12695342, 18191104, 20233841, 21053930, 21915887 and 5 more]; 1-hydroxymidazolam beta-D-glucuronide [PMID 27485346]; 1-naphthol [PMID 16243959]; 14,15-Epoxy-5,8,11-eicosatrienoic acid [PMID 12675279]; 17alpha-ethynylestradiol [PMID 22524704]; 2-hydroxy-17beta-estradiol [PMID 9380738, 16790556]; 2-hydroxychrysophanol [PMID 29698620]; 2-naphthol [PMID 16243959]; 3,5,6-trichloro-2-pyridinol [PMID 20709133]; 4,4'-methanol-bisbenzonitrile [PMID 19845430]; 4-bromo-2-chlorophenol [PMID 23415833]; 4-hydroxy-3-(2-hydroxy-3-oxo-1-phenylbutyl)-2H-chromen-2-one [PMID 16035367]; 4-hydroxycyclophosphamide [PMID 30500380]; 4-hydroxymidazolam [PMID 12695342, 18191104, 21053930, 27485346]; 4-hydroxynon-2-enoic acid [PMID 21766881]; 4beta-hydroxycholesterol [PMID 11514559, 19954708]; 5,6-EET [PMID 8651708, 12675279]; 5-Hydroxythalidomide [PMID 20443640]; 5-hydroxydiclofenac [PMID 24246759]; 6beta-hydroxycortisol [PMID 15941677]; 6beta-hydroxytestosterone [PMID 9644715, 11160876, 12401345, 15548719, 16595712, 17084830 and 18 more]; 8,9-epoxyeicosatrienoic acid [PMID 12675279]; 9-hydroxyellipticine [PMID 22390216, 30914192].
CYP3A4 controls production of Aloe emodin [PMID 29698620]; Benzo[a]pyrene-7,8-diol [PMID 2509067]; Cisapride [PMID 11717173]; Citreorosein [PMID 27989148]; Clozapine N-oxide [PMID 18809730, 27320963]; Dechloroethylcyclophosphamide [PMID 15875221]; Desethylchloroquine [PMID 12756207]; Glycohyodeoxycholic acid [PMID 36473578]; Liensinine [PMID 25451576]; N-(2,6-diethylphenyl)-2-chloroacetamide [PMID 10475613, 17207564, 18273908]; N-acetyl-1,4-benzoquinone imine [PMID 24552538, 24661219]; N-desethylamiodarone [PMID 8445979]; N-desmethylclozapine [PMID 18809730]; Norbuprenorphine [PMID 15966752]; Noroxycodone; acrolein [PMID 30500380]; aflatoxin B1 exo-8,9-epoxide [PMID 8975785, 15454734, 16385575, 20707407]; aflatoxin Q1 [PMID 1643250, 3931076, 8975785, 20707407]; all-trans-4-hydroxyretinoic acid [PMID 10874126]; all-trans-4-oxoretinoic acid [PMID 10874126]; alpha-Hydroxyalprazolam [PMID 12196913]; amoxapine [PMID 21826677]; amphetamine [PMID 15294457]; carbamazepine-10,11-epoxide [PMID 12606595, 15915352]; carbofuran [PMID 24016712].
CYP3A4 controls production of chrysophanol [PMID 29698620]; diclofenac [PMID 24246759]; eplerenone [PMID 31408697]; glutathione [PMID 25451576, 27485346, 31102647]; glyoxal [PMID 33253783]; hydrogen peroxide [PMID 25061110]; hydroquinone [PMID 21402134]; hydroxynefazodone [PMID 27485346]; hyodeoxycholic acid [PMID 19487251, 36473578]; midazolam [PMID 12695342, 22524704]; mono(2-ethyl-5-hydroxyhexyl) phthalate [PMID 23545481]; mono(2-ethyl-5-oxohexyl) phthalate [PMID 23545481]; mono-isopropyl-disopyramide [PMID 10901704]; monoethylglycinexylidide [PMID 15887009]; norcisapride [PMID 11717173]; norcodeine [PMID 16595712]; perhexiline [PMID 36083301]; phthalic acid [PMID 22186153, 23545481]; reactive oxygen species [PMID 21566342]; sterigmatocystin [PMID 20929267]; trans-1,2-dihydronaphthalene-1,2-diol [PMID 16243959]; ursodeoxycholic acid [PMID 19487251].
CYP3A4 has its expression controlled by AADAC [PMID 21856291]; ACE2; CAV1; ESR1 [PMID 28673560]; HNF4A [PMID 25069801]; IL1B [PMID 15382119]; INS [PMID 26739624]; NCOA1; NCOA6; NCOR2 [PMID 12072427]; NR1H3 [PMID 23732298]; NR1I2 [PMID 12072427, 12235278, 12695340, 17003103, 17293382, 18332045 and 26 more]; NR1I3 [PMID 18805405, 25069801]; NR3C1 [PMID 10219967, 18805405]; PPARA [PMID 19710929]; PPARGC1A [PMID 25069801]; PRMT1 [PMID 31877331]; RXRA [PMID 23732298, 25069801]; SRC [PMID 25069801]; SULT2A1 [PMID 17041008, 19746521, 21127053, 21524698, 25455453, 25542144 and 3 more]; TGFB1 [PMID 35366062]; VDR [PMID 15489543, 15578590, 18645036, 20153625, 21742782, 26366751].
CYP3A4 has its state changed by ABCC1 [PMID 12485947, 12504668, 15498506, 15561710, 15845416, 18206979 and 1 more]; ABCG2 [PMID 18206979, 20332504]; ADIPOQ [PMID 9047321, 19081562]; AKR1C3 [PMID 9047321, 19010312, 20036328]; AKR7A2 [PMID 18206979, 22001351]; ALPP [PMID 1495895, 27966929]; ATP7B [PMID 18206979, 24368744]; BGN [PMID 18206979, 35234341]; BMI1 [PMID 18206979, 21445297]; BMP15 [PMID 9047321, 22366471]; BMP2 [PMID 9047321, 23313114]; CGA [PMID 9047321, 19501113, 20378682, 22451503]; CGB3 [PMID 8263139, 9047321, 18191855, 19368227, 20130263, 22429990 and 2 more]; CGB5 [PMID 8263139, 9047321, 18191855, 19368227, 20130263, 22429990 and 2 more]; CGB8 [PMID 8263139, 9047321, 18191855, 19368227, 20130263, 22429990 and 2 more]; COMT [PMID 9047321, 15288375]; CXCL8 [PMID 18206979, 28238931]; CYP11B1 [PMID 16054388]; CYP11B2 [PMID 21384875]; CYP17A1 [PMID 21427057, 27966929]; CYP19A1 [PMID 9047321, 9435150, 12568797, 16024248, 16030167, 16054388 and 6 more]; CYP1A1 [PMID 9047321, 18206979, 31374317, 35395335]; CYP1A2 [PMID 18206979, 20707407, 21641981, 31102647, 36442682]; CYP1B1 [PMID 21641981, 36442682]; CYP2A6.
CYP3A4 has its state changed by CYP2C19 [PMID 9047321, 9714305, 18206979, 31102647]; CYP2D6 [PMID 18206979, 31102647]; CYP2E1 [PMID 10573527, 18206979]; CYP3A5 [PMID 18206979, 26302866]; CYP3A7 [PMID 15985487, 27966929]; DEK [PMID 18206979, 28558019]; EPO [PMID 18206979, 22013135]; ESR1 [PMID 9047321, 16061840]; ESRRA [PMID 9047321, 20351196]; FGF8 [PMID 9047321]; FGF9 [PMID 9047321, 22798350]; FSHB [PMID 8263139, 9047321, 15070871, 17028438, 18535249, 19081562 and 14 more]; GCLC [PMID 11673643, 12504668, 16599007, 17724089, 18206979, 18556457 and 2 more]; GCLM [PMID 12975258, 17724089, 18206979, 32715377]; GDF9 [PMID 9047321, 22366471]; GSK3B [PMID 18206979, 25246272]; GSS [PMID 18206979, 18487201]; GSTA1 [PMID 16890185, 18206979]; GSTM1 [PMID 18206979, 21925487, 25420021]; HMOX1 [PMID 15602829, 18206979]; HSD17B1 [PMID 9047321, 16054388, 18855374, 27966929]; HSD17B12 [PMID 9047321, 16166196, 17280614, 17641292]; HSD17B2 [PMID 9047321, 16054388, 18855374, 27966929]; HSD17B4 [PMID 9047321, 16054388, 27966929]; HSD17B7 [PMID 9047321, 16054388, 27966929].
CYP3A4 has its state changed by IGF1 [PMID 9047321, 17656051, 19081562, 21239528, 21315524, 22798350 and 2 more]; IGF2 [PMID 9047321, 24055520, 27966929]; IL1B [PMID 10802230, 18206979]; IL6 [PMID 27966929]; INS [PMID 18206979, 26739624]; KEAP1 [PMID 18206979, 21972102]; KLF4 [PMID 18206979, 21833590]; LHB [PMID 8263139, 9047321, 19394185, 23433069]; MPO [PMID 18206979, 31288001]; MYC [PMID 12226097, 18206979]; NAMPT [PMID 9047321, 23315983]; NFE2L2 [PMID 11287661, 18206979, 19608619, 20124447, 22546375, 24211276 and 3 more]; NNMT [PMID 18206979, 31909875]; NQO1 [PMID 18206979, 19608619, 21034357]; OTUB1 [PMID 18206979, 35234341]; PARK7 [PMID 18206979, 18331584]; PDGFRB [PMID 18206979, 29857117]; PON1 [PMID 18206979, 20079818]; PON3 [PMID 18206979, 20079818]; PRL [PMID 2943108, 9047321, 12650681]; PTMA [PMID 18206979, 19442654]; RFK [PMID 18206979, 21308351]; SLC39A2 [PMID 18206979, 18385089]; SLC6A3 [PMID 11027249]; SLC7A11 [PMID 18206979, 35234341].
CYP3A4 has its state changed by SLCO1B1 [PMID 16479312, 18206979]; SNCA [PMID 18206979, 27026137, 27424009]; SOD2 [PMID 15130278, 18206979]; STS [PMID 16054388, 27966929]; SULT1E1 [PMID 9047321]; TGFB1 [PMID 9047321, 11260395, 14732287, 18206979, 18635743, 34769192]; TNF [PMID 9047321, 9535218, 10802230, 16030167, 18206979, 20626112 and 2 more]; TP53 [PMID 12967322, 18206979]; TYR [PMID 18206979, 20685355].
CYP3A4 is affected by (+)-artemisinin [PMID 15761118, 18332078]; (+)-schisandrin B [PMID 16267138]; (+)-trans-(S)-allethrin [PMID 19249324]; (-)-epigallocatechin 3-gallate [PMID 25922640]; (-)-maackiain [PMID 29753067]; (-)-trans-epsilon-viniferin [PMID 12818727]; (24S)-24-hydroxycholesterol [PMID 23732298]; (E)-roxithromycin [PMID 16416302, 16595573, 16837568, 17164692]; (E,E)-germacrone [PMID 23850985]; (R,R,R)-alpha-tocopherol [PMID 17936189, 31102695]; (S)-naringenin [PMID 19148864, 21053930, 29753067]; 1,1,1-Trichloro-2-(o-chlorophenyl)-2-(p-chlorophenyl)ethane [PMID 15548381, 15795092, 17035600, 21924250]; 1,2,5,6,9,10-hexabromocyclododecane [PMID 36572169]; 1,2-dilauroyl-sn-glycero-3-phosphocholine(1+) [PMID 1627548]; 1,4-naphthoquinone [PMID 18602459]; 1,8-cineole [PMID 18385293]; 1-(1,3-benzodioxol-5-yl)-4,4-dimethyl-1-penten-3-ol [PMID 16022579]; 1-(3-chlorophenyl)piperazine [PMID 21402137]; 13-cis-retinal [PMID 16632523]; 17alpha-ethynylestradiol [PMID 19299527]; 17beta-estradiol [PMID 12505310, 15650019, 22837389]; 17beta-hydroxy-5alpha-androstan-3-one [PMID 32682830]; 1H-indole [PMID 33002526]; 2,2',4,4',5,5'-hexachlorobiphenyl [PMID 22664347, 36893891]; 2,2',4,4'-Tetrabromodiphenyl ether [PMID 24218150].
CYP3A4 is affected by 2,3,7,8-tetrachlorodibenzodioxine [PMID 16985168, 22298810, 23669205, 28571685, 29162470, 31536130]; 2,6-di-tert-butyl-4-methylphenol [PMID 18570159]; 2,8-bis-Trifluoromethyl-4-quinoline carboxylic acid [PMID 25313206]; 2-Naphthalenethiol [PMID 36356836]; 2-amino-2-deoxy-D-galactopyranose [PMID 17936189]; 2-methyl-1H-indole [PMID 32092453]; 3,3',5-triiodo-L-thyronine [PMID 21815645]; 3,3'-diindolylmethane [PMID 19770484, 25542144]; 3,4-methylenedioxymethamphetamine [PMID 21402137, 24211539]; 3-methylcholanthrene [PMID 10640517, 23846873, 24999631]; 3-oxo-5beta-cholanic acid [PMID 17965521]; 4,4'-sulfonyldiphenol [PMID 28916285]; 4-[(1E)-1,2-diphenylbut-1-en-1-yl]phenol [PMID 29285606]; 4-hydroxy-3-(2-hydroxy-3-oxo-1-phenylbutyl)-2H-chromen-2-one [PMID 20735727]; 4-hydroxy-3-[1-(4-hydroxyphenyl)-3-oxobutyl]-2H-chromen-2-one [PMID 20735727]; 4-hydroxyphenyl retinamide [PMID 16632523]; 5,7-dihydroxy-4'-methoxyflavone [PMID 21053930, 29933105]; 5-Hydroxyflavone [PMID 21053930, 31756459]; 5-azacytidine [PMID 27590069]; 5-fluorouracil [PMID 16584549]; 5-methoxyindole [PMID 18420780]; 6',7'-Dihydroxybergamottin [PMID 15860655, 23146034]; 6-Hydroxyflavone [PMID 31756459]; 6-Methylflavone [PMID 31756459]; 6alpha-methylprednisolone [PMID 15964336, 16837568].
CYP3A4 is affected by 7-hydroxyflavone [PMID 21053930, 31756459]; 9-cis-retinal [PMID 16632523, 19686701]; 9-cis-retinoic acid [PMID 16632523, 19686701]; Acetyl tributyl citrate [PMID 21742782]; Aflatoxin G1 [PMID 21641981]; Amaranth [PMID 20041016]; Aroclor 1254 [PMID 17851650]; Arsenic Trioxide [PMID 16184197, 20458559]; Artemetin [PMID 31756459]; Asiaticoside [PMID 21349323]; Auriculasin [PMID 31515991]; Avasimibe [PMID 16837568, 19202563]; Azamulin [PMID 15860655]; Benzo[a]pyrene-7,8-diol [PMID 23845848]; Besigomsin [PMID 16267138]; Bisphenol B [PMID 22214767]; CGP 52608 [PMID 28238834]; CHIR 99021 [PMID 26259606]; Carnosol [PMID 34592323]; Cinobufagin [PMID 22178124]; Cisapride [PMID 11274899, 15306208, 19299527]; Clofop [PMID 15771232]; Cryptotanshinone [PMID 18805405]; DDD [PMID 20686338]; DDE [PMID 20686338].
CYP3A4 is affected by DDT [PMID 15548381, 17035600, 20686338, 25028461]; Deoxyelephantopin [PMID 23876819]; Desethylchloroquine [PMID 11124226]; Dioxins [PMID 15977188]; Dithiopyr [PMID 17293382]; Docetaxel [PMID 18839173]; Droloxifene [PMID 12419016]; Eicosapentaenoic Acid [PMID 16978661]; GW 3965 [PMID 23732298]; Ginkgolide A [PMID 19034627]; HEME [PMID 22390216]; HET0016 [PMID 11375247]; Hypaconitine [PMID 30303438]; Icaritin [PMID 29753067]; Isosafrole [PMID 8632764]; Isradipine [PMID 27732883]; Itraconazole [PMID 9592806, 12388057, 15328084, 15447735, 15684493, 15784650 and 8 more]; Licochalcone A [PMID 26100226]; Maleic hydrazide [PMID 25028461]; Meclizine [PMID 26239802]; Medazepam [PMID 20080160]; Melarsoprol [PMID 11124226]; Mesaconitine [PMID 30303438]; Mibefradil [PMID 15860655]; Mitotane [PMID 23179081, 25542188, 31312845].
CYP3A4 is affected by Mitragynine [PMID 23274770]; Muscone [PMID 22178124]; N,N-diethyl-m-toluamide [PMID 19326769, 27091632, 36356836]; N-Desmethyltamoxifen [PMID 12419016]; N-acetyl-L-cysteine [PMID 25451576]; N-benzyloxycarbonyl-L-leucyl-L-leucyl-L-leucinal [PMID 24224465]; NADP [PMID 19818743, 34189909, 36332690]; Neferine [PMID 25451576]; Nicotine [PMID 12851153]; Norbuprenorphine [PMID 12756210]; Norfluoxetine [PMID 12584149]; Notopterol [PMID 32198085]; Omeprazole [PMID 9744552, 12235278, 12695340, 15466163, 15802389, 17954527 and 2 more]; Oxadiazon [PMID 16565514]; PhIP [PMID 29549414, 31542801]; Phenelzine [PMID 15304522]; Pramiconazole [PMID 15328084]; Pretilachlor [PMID 16565514]; Resveratrol [PMID 12569440, 17210444, 18420780, 20716633, 29933105]; Retrorsine [PMID 19818743]; Rosiglitazone [PMID 12642470, 15860655, 16837568, 25572481, 31233785]; Rutaevin [PMID 33305580]; S-(1,2-dichlorovinyl)-L-cysteine [PMID 37544576]; S-butyl-DL-homocysteine (S,R)-sulfoximine [PMID 25451576]; Salinomycin [PMID 26282489, 34806536].
CYP3A4 is affected by Schizandrin A [PMID 16267138]; Selenium [PMID 19244175]; Senkirkine [PMID 26100227]; Shikonin [PMID 28941798]; Tanshinone I [PMID 18805405]; Temazepam [PMID 19299527]; Terfenadine [PMID 12505310, 19299527]; Thiocarbamates [PMID 17293382]; Thioctic Acid [PMID 24120545]; Tributyl citrate [PMID 21742782]; U0126 [PMID 24819614]; Verapamil [PMID 11724091, 15689501, 15860655, 18420780, 19299527, 21915887]; Vitamin D metabolite [PMID 17965521]; Vitamin E [PMID 19244175]; aconitine [PMID 30303438]; actinomycin D [PMID 15795092, 24819614]; adefovir pivoxil [PMID 17162464]; afimoxifene [PMID 12419016, 29285606]; aflatoxin B1 [PMID 18347083, 20106945, 21641981, 21994236, 22100608, 27153756 and 4 more]; aflatoxin M1 [PMID 21641981]; ajmalicine [PMID 29782822]; ajmaline [PMID 29782822]; alachlor [PMID 16565514]; alcohol [PMID 24025710]; aldrin [PMID 15548381].
CYP3A4 is affected by all-trans-retinoic acid [PMID 16632523, 16985168, 18420780]; allyl isothiocyanate [PMID 25069801]; allyl methyl disulfide [PMID 18385293]; alpha-linolenic acid [PMID 16978661]; alpha-naphthoflavone [PMID 1740010, 2271712, 15005856, 19299527, 31756459]; alpha-tocotrienol [PMID 15269186, 31102695]; alprazolam; amiodarone [PMID 15304522, 16449812, 16537817, 17615423, 19299527, 22652334 and 1 more]; amitriptyline [PMID 18359012]; amphetamine [PMID 21402137]; amprenavir [PMID 15523003]; andrographolide [PMID 19041297]; androst-4-ene-3,17-dione [PMID 19299527]; anthra[1,9-cd]pyrazol-6(2H)-one [PMID 17965521]; anticonvulsant [PMID 19490052]; apigenin [PMID 21053930, 29753067]; arachidonic acid [PMID 16978661]; artenimol [PMID 11124226]; atazanavir sulfate [PMID 32152650]; atorvastatin [PMID 16029222, 26616219, 30086269]; atrazine [PMID 20183062, 22310298, 22515965, 24343343]; axitinib [PMID 31299239]; azithromycin [PMID 16416302]; azoxystrobin [PMID 29294346]; baicalein [PMID 21053930, 29753067].
CYP3A4 is affected by barbiturates [PMID 15554232, 15955870]; barnidipine [PMID 10805063]; benfuracarb [PMID 22310298]; benidipine [PMID 10805063, 27732883]; benzo[a]pyrene [PMID 16545412, 23845848, 27901495, 31096615, 32234424, 34015484]; benzo[a]pyrene diol epoxide I [PMID 23845848]; benzo[c]phenanthrene [PMID 23845848]; benzoic acid [PMID 34273450]; benzphetamine [PMID 19299527]; bergomottin [PMID 11451028, 15860655, 19148864]; beta-carotene [PMID 16632523]; beta-naphthoflavone [PMID 16837568, 16985168, 22258563, 31756459]; beta-tocotrienol [PMID 15269186]; bifenthrin [PMID 19249324]; bifonazole [PMID 15135088]; bilirubin IXalpha [PMID 15382119]; bioresmethrin [PMID 19249324]; bis(2-ethylhexyl) phthalate [PMID 11581012, 18332045, 21742782, 22277248, 30017959, 34801851 and 1 more]; bisphenol A [PMID 11581012, 12851153, 15650019, 22214767, 23384967, 24793377 and 3 more]; bosentan [PMID 18332078, 29761207]; bromocriptine [PMID 19299527]; budesonide [PMID 19562681]; bufalin [PMID 22178124]; bufogenin [PMID 22178124]; buprenorphine [PMID 12756210].
CYP3A4 is affected by caffeine [PMID 18420780, 24211539]; calciol [PMID 11991950, 16207822, 18420780]; calcitriol [PMID 11723248, 15489543, 15578590, 15992766, 17270371, 17965521 and 6 more]; camptothecin [PMID 29356861]; cannabidiol [PMID 24667653]; capsaicin [PMID 20388821]; captan [PMID 25028461]; carbamazepine [PMID 9512926, 10219967, 12065438, 12505310, 12673034, 16390352 and 5 more]; carbaryl [PMID 22310298]; carbendazim [PMID 22310298]; carbofuran [PMID 15560889, 22310298]; carbosulfan [PMID 20307514, 22310298]; caryophyllene [PMID 18385293]; cefaclor [PMID 18505790]; cefadroxil [PMID 18505790]; cetirizine [PMID 15482930]; chenodeoxycholic acid [PMID 19299527, 27174168, 32152650, 33819548]; chitosan [PMID 20831879]; chloramphenicol [PMID 19299527]; chlordecone [PMID 15548381]; chlorfenvinfos [PMID 25028461]; chlorfluazuron [PMID 22310298]; chloroquine [PMID 11124226]; chlorpromazine [PMID 15135088]; chlorpropham [PMID 25028461].
CYP3A4 is affected by chlorpyrifos [PMID 15548381, 15560889, 16190164, 16757081, 16790556, 17293382 and 6 more]; cholesterol [PMID 19299527]; cholic acid [PMID 19299527, 27871908]; chrysin [PMID 19766177, 31756459]; chrysosplenetin [PMID 29753067]; cimetidine [PMID 2271712, 16041596, 18846481, 19909766, 22733800]; ciprofloxacin [PMID 11145498, 15869686]; cisplatin [PMID 15650019, 26721606]; citral [PMID 18385293]; clarithromycin [PMID 9972380, 10234723, 11408986, 16416302, 16837568, 20305307 and 2 more]; clemizole [PMID 31312845]; clindamycin [PMID 18505790]; clofibric acid [PMID 15771232]; clopidogrel [PMID 31312845]; clothianidin [PMID 32201337]; clotrimazole [PMID 8632764, 12065438, 12505310, 12673034, 14977870, 15135088 and 5 more]; clozapine [PMID 21402137]; cobalt dichloride [PMID 19695866]; colforsin daropate hydrochloride [PMID 37544576]; corticosterone [PMID 11581012, 12072427, 12851153, 35301062]; cortisol [PMID 12505310, 23223499]; crizotinib [PMID 23129213]; curcumin [PMID 17210444, 17270371, 17965521, 18385293, 20153625, 20816778]; cyclodextrin [PMID 15665498]; cycloheximide [PMID 21466820].
CYP3A4 is affected by cyclophosphamide [PMID 18839173]; cyclosporin A [PMID 8114683, 12673034, 19224547, 19299527, 20106945, 24973091 and 4 more]; cyfluthrin [PMID 19249324]; cyhalothrin [PMID 19249324, 20183062, 22310298, 25028461]; cylindrospermopsin [PMID 30905859]; cypermethrin [PMID 15548381, 18420780, 22310298, 22634058]; cyproconazole [PMID 29294346, 29995386, 33150952, 34273450]; cyprodinil [PMID 25028461]; cyproterone acetate [PMID 12505310]; dabrafenib [PMID 34780725]; daidzein [PMID 18420780]; decabromodiphenyl ether [PMID 19270788]; dehydroepiandrosterone [PMID 19299527]; delta-tocotrienol [PMID 15269186, 31102695]; deltamethrin [PMID 16790556, 19249324, 19326768, 22310298]; deoxycholic acid [PMID 27871908, 32152650, 33819548]; deoxynivalenol [PMID 28865950, 28935499]; desferrioxamine B [PMID 19695866]; desipramine [PMID 15135088]; dexamethasone [PMID 8114683, 9512926, 10219967, 10640517, 10923861, 11409940 and 23 more]; dextromethorphan [PMID 19818743]; diarylheptanoid [PMID 23850985]; diazepam [PMID 19299527, 21402137]; diazinon [PMID 16757081, 35331105]; dibutyl phthalate [PMID 21742782, 36893891].
CYP3A4 is affected by diclofenac [PMID 15135088, 18420780, 19022234, 28960974, 29027214]; dicloxacillin [PMID 18505790]; dieldrin [PMID 12417264, 15548381, 25028461]; diethylstilbestrol [PMID 21924250, 23384967]; difenoconazole [PMID 33575850]; diflubenzuron; dihydroergotamine [PMID 18420780]; diltiazem [PMID 9545159, 19299527, 21112467, 22652334]; dimethyl sulfoxide [PMID 12843640, 18347083, 30262279, 31096615, 31877331, 35366062]; dimethylarsinous acid [PMID 19084030]; dioleoyl phosphatidylcholine [PMID 1627548]; diosmetin [PMID 18191104]; dioxygen [PMID 19695866]; diphenylamine [PMID 25028461]; diuron [PMID 22310298]; docosahexaenoic acid [PMID 16978661]; dopamine [PMID 18420780]; econazole [PMID 15135088, 17998298]; efavirenz [PMID 15980690, 16837568]; emodin [PMID 22813711, 33438235]; enalapril [PMID 19299527]; endosulfan [PMID 12417264, 15548381, 20361990, 22515965, 24343343, 24832206 and 1 more]; endrin [PMID 15548381]; enilconazole [PMID 21762035, 25028461, 32201337, 34273450]; epoxiconazole [PMID 29294346].
CYP3A4 is affected by erlotinib hydrochloride [PMID 18839173]; erythromycin A [PMID 8114683, 11724091, 15466163, 15845683, 16041596, 16042670 and 5 more]; erythrosin B [PMID 20041016]; estrone [PMID 19299527]; ethanol [PMID 28062356, 35301062]; ethion [PMID 25028461]; etoposide [PMID 31542801]; etoxazole [PMID 17293382]; eupatilin [PMID 31756459]; eupatorin [PMID 21276781]; farnesol [PMID 30611723]; farrerol [PMID 29753067]; felbamate [PMID 12606595]; felodipine [PMID 27732883]; fenhexamid [PMID 25028461]; fenitrothion [PMID 17293382, 20183062, 22310298, 25028461]; fenvalerate [PMID 15548381, 19249324, 20599767, 22310298, 22634058]; fipronil [PMID 17084830, 27091632]; flavanone [PMID 21053930]; flavone [PMID 21053930, 31756459]; flavonol [PMID 21053930, 26238175, 31756459]; fluconazole [PMID 10466905, 12388057, 15784650, 15843491, 16556082]; flucythrinate; fludioxonil [PMID 25028461, 33575850]; flunitrazepam [PMID 19299527].
CYP3A4 is affected by fluoxetine [PMID 12584149]; fluphenazine [PMID 15135088]; flusilazole [PMID 34273450]; flutamide [PMID 18839173, 32682830]; fluticasone [PMID 20707410]; flutolanil [PMID 17293382]; fluvalinate; fluvastatin [PMID 16029222, 24204015]; fluvoxamine [PMID 12584149]; fluxapyroxad [PMID 29294346]; fonofos [PMID 16790556]; furathiocarb [PMID 22310298]; fusidic acid [PMID 26888941]; galangin [PMID 21053930, 26238175, 31756459]; gemfibrozil [PMID 15771232]; genistein [PMID 19766177, 21053930, 29933105]; gestodene [PMID 1740010, 2271712]; gingerol [PMID 18385293]; ginkgolide B [PMID 19034627, 26775663]; glutathione [PMID 15523003, 18206979]; glycochenodeoxycholic acid [PMID 32152650, 33819548]; glycocholic acid [PMID 32152650, 33819548]; glycodeoxycholic acid [PMID 32152650, 33819548]; glycyrrhizinic acid [PMID 22982774]; griseofulvin [PMID 18505790].
CYP3A4 is affected by guggulsterone [PMID 15075359]; helenalin [PMID 34989853]; hexachlorocyclohexane [PMID 15548381]; hexobarbital [PMID 19299527]; hydrogen peroxide [PMID 15056853]; hyperforin [PMID 15100173, 15266218, 16005588, 16442130, 17954527, 21561094 and 1 more]; hypericin [PMID 15266218, 16005588]; ifosfamide [PMID 18839173]; iloperidone [PMID 32941854]; imidazoles [PMID 21778469]; indole-3-acetamide [PMID 33002526]; indometacin [PMID 29027214]; iprodione [PMID 25028461]; irilone [PMID 29753067]; irinotecan [PMID 11901092]; iron(III) citrate [PMID 24025710]; isofenphos [PMID 17293382]; isoliquiritigenin [PMID 29753067]; isoniazide [PMID 15005856, 15304522]; isoprothiolane [PMID 17293382]; isoproturon [PMID 18420780, 22310298]; isorhamnetin [PMID 26238175]; isotretinoin [PMID 16632523]; isoxazoles [PMID 21924250]; ivermectin [PMID 11124226, 18420780].
CYP3A4 is affected by kaempferol [PMID 15266218, 16442130, 21053930]; ketamine [PMID 18845661]; ketoconazole [PMID 9600717, 10952769, 10997946, 11377097, 12072427, 12237780 and 95 more]; lactacystin [PMID 24224465]; lansoprazole [PMID 9744552, 10859152]; lead(0) [PMID 19921347]; leptomycin B [PMID 25922640]; limonene [PMID 18385293]; limonin [PMID 22001672]; linoleic acid [PMID 16978661]; linuron [PMID 25028461]; lithocholic acid [PMID 15489543, 15578590, 17965521, 18645036, 19299527, 19562681 and 1 more]; lopinavir [PMID 15523003]; loratadine [PMID 15482930]; lorlatinib [PMID 34021354]; lovastatin [PMID 12505310]; luteolin [PMID 18191104]; lycopene [PMID 16632523]; madecassoside [PMID 21349323]; malathion [PMID 22310298, 24333466]; mancozeb [PMID 31096615]; mangiferin [PMID 22815239]; medroxyprogesterone acetate [PMID 15650019]; metazachlor [PMID 31465819]; metformin [PMID 19022234, 21920351].
CYP3A4 is affected by methamphetamine [PMID 12851153]; methidathion [PMID 25028461]; methotrexate [PMID 16837568, 29027214]; methoxsalen [PMID 17003103, 18420780]; methoxychlor [PMID 15466163, 15548381, 18420780, 24832206]; methylarsonous acid [PMID 19084030]; metolachlor [PMID 16565514]; metronidazole [PMID 15855244, 15869686, 19299527]; metyrapone [PMID 10219967, 12505310]; mevastatin [PMID 12235278, 15466163]; miconazole [PMID 15135088, 15969931, 17998298, 19299527]; midazolam [PMID 8114683, 19299527, 20080160]; mifepristone [PMID 10219967, 12235278, 15466163, 15860655, 16049126, 16837568 and 2 more]; mono(2-ethylhexyl) phthalate [PMID 18332045, 27551952]; monocrotaline [PMID 32682830]; monocrotophos [PMID 22733800]; moricizine [PMID 18332078]; myricetin [PMID 29753067]; nafcillin [PMID 18505790]; naphthalene [PMID 20500019]; naringin [PMID 16013069, 21053930]; nefazodone [PMID 12584149, 32152650]; nelfinavir [PMID 15523003]; nevirapine; nicardipine [PMID 10805063, 15860655, 15863898].
CYP3A4 is affected by nickel atom [PMID 24768652]; niclosamide [PMID 11124226]; nifedipine [PMID 12851153, 16837568, 17954527, 19299527, 22524704, 25069801]; nobiletin [PMID 31756459]; nortriptyline [PMID 18359012]; notoginsenoside R1 [PMID 25472953]; o-toluidine [PMID 36870411]; obeticholic acid [PMID 27939613]; ochratoxin A [PMID 21834667, 26341324, 26505656, 30291945]; octadecanoic acid [PMID 26739624]; ofloxacin [PMID 11408986]; oleanolic acid [PMID 15043991]; oleic acid [PMID 26739624, 30611723]; oltipraz [PMID 10775323, 19833192]; organophosphorus compound [PMID 15922009]; orlistat [PMID 20599501]; oxatomide [PMID 15684493]; oxiconazole [PMID 17998298]; paclitaxel [PMID 12065438, 15650019, 15918522, 16819505, 17438109, 18839173 and 2 more]; pantoprazole [PMID 9744552, 15258107]; paracetamol [PMID 11811955, 26497421, 29067470, 30008028, 32112222, 33819548]; parathion [PMID 26196221]; paricalcitol [PMID 11723248]; pazopanib [PMID 29356861]; pedalitin [PMID 29753067].
CYP3A4 is affected by penconazole [PMID 25028461]; pentachlorophenol [PMID 15548381]; pentamidine [PMID 11124226]; perfluorobutanesulfonic acid [PMID 33772556]; perfluorodecanoic acid [PMID 23567314, 35121066]; perfluorododecanoic acid [PMID 23567314]; perfluoroheptanoic acid [PMID 23567314]; perfluorohexanesulfonic acid [PMID 23567314, 35121066]; perfluorononanoic acid [PMID 32588087]; perfluorooctane-1-sulfonic acid [PMID 21723365, 21964418, 23567314, 27153767, 31809754, 32253466 and 3 more]; perfluorooctanoic acid [PMID 23567314, 31809754, 32253466, 32588087, 33772556, 35121066 and 1 more]; permethrin [PMID 16790556, 19249324, 19326768, 21924250]; phenethyl isothiocyanate [PMID 20442190]; phenobarbital [PMID 8632764, 10219967, 10640517, 12065438, 12505310, 12584154 and 46 more]; phenoxymethylpenicillin [PMID 18505790]; phenthoate [PMID 20183062, 22310298]; phenylbutazone [PMID 9512926, 10219967]; phenytoin [PMID 9512926, 10219967, 12065438, 12505310, 12673034, 12695340 and 10 more]; phloxine B [PMID 20041016]; phosalone [PMID 25028461]; phthalic acid [PMID 15650019]; pimecrolimus [PMID 29356861]; pinocembrin [PMID 29753067]; pioglitazone [PMID 12642470, 15860655, 16837568, 22524704, 31233785]; piperine [PMID 23707768].
CYP3A4 is affected by pirinixic acid [PMID 19710929, 27551952]; poly(styrene) [PMID 19909766]; polychlorobiphenyl [PMID 17692354]; posaconazole [PMID 19346885]; potassium bromate [PMID 30008028]; potassium hexacyanoferrate(3-) [PMID 22652334]; prednisolone [PMID 12673034]; pregnenolone [PMID 15650019]; pregnenolone 16alpha-carbonitrile [PMID 10219967, 12505310, 15541768, 18799805, 25542144, 36549901]; probenecid [PMID 15915352, 16837568]; prochloraz [PMID 33150952, 34273450]; procymidone [PMID 25028461]; profenofos [PMID 22310298]; progesterone [PMID 19299527, 20631399, 22837389]; proguanil [PMID 11124226]; propargite [PMID 25028461]; propiconazole [PMID 29420809, 30293151, 33575850, 34273450]; propyzamide [PMID 17293382]; pyrantel [PMID 11124226]; pyrethrins [PMID 18022748]; pyrimethanil [PMID 25028461]; pyrimidin-2-amine [PMID 19317514]; pyrrolizidine alkaloid [PMID 26100227]; quercetin [PMID 12695340, 15266218, 16442130, 18420780, 19766177, 21053930 and 5 more]; quinidine [PMID 19230594, 19299527].
CYP3A4 is affected by quinine [PMID 11124226]; quinoxyfen [PMID 25028461]; raloxifene hydrochloride [PMID 15860655, 19299527, 23721565]; reserpic acid [PMID 29782822]; reserpine [PMID 8632764, 16837568, 29782822]; rifabutin [PMID 16837568, 21856291, 37285043]; rifampicin [PMID 8632764, 9298257, 9512926, 10219967, 10640517, 10653222 and 147 more]; rifapentine [PMID 16837568, 21856291]; rifaximin [PMID 21141967, 27506419]; risperidone [PMID 21402137]; ritonavir [PMID 15523003, 15860655, 16837568, 17581594, 21112467, 26626330 and 1 more]; rose bengal [PMID 20041016]; rubiarbonone C [PMID 30259074]; safrole [PMID 15778010]; saquinavir [PMID 15523003]; satraplatin [PMID 24882083]; secobarbital [PMID 19299527]; senecionine [PMID 26100227]; sertraline [PMID 19299527]; silibinin [PMID 15155549]; silicon dioxide [PMID 25351596]; simvastatin [PMID 12505310, 24204015]; sinensetin [PMID 31756459]; sitaxentan [PMID 23721565]; skatole [PMID 28571685].
CYP3A4 is affected by sodium arsenite [PMID 15833926, 19084030, 22310326, 29301061]; sodium cholate [PMID 1627548]; sophoraflavanone B [PMID 19770484]; sophoranone [PMID 29753067]; spironolactone [PMID 12505310]; staurosporine [PMID 17965521]; steroid [PMID 15955870]; steviol [PMID 28887089]; stevioside [PMID 28887089]; sulconazole [PMID 31312845]; sulfamethazine [PMID 12065438]; sulfaphenazole [PMID 31102695]; sulfinpyrazone [PMID 9512926, 10219967, 12065438, 16837568, 17954527]; sulfisoxazole [PMID 18505790]; sulforaphane [PMID 20442190, 23153560, 26775663]; tamarixetin [PMID 26238175]; tamoxifen [PMID 12419016, 18420780, 18839173, 19299527, 29285606]; tangeretin [PMID 31756459]; tartrazine [PMID 33819548]; tebuconazole [PMID 30458266, 33575850, 34273450, 37422065]; tebufenozide [PMID 22310298]; telaprevir [PMID 24927617]; telithromycin [PMID 19755414]; terbinafine [PMID 36356836]; teriflunomide [PMID 30364229].
CYP3A4 is affected by testosterone [PMID 11907170, 34189909]; tetracycline [PMID 18505790]; thalidomide [PMID 24460184, 28496040]; thapsigargin [PMID 25616597]; thiabendazole [PMID 18570159]; thiacloprid [PMID 32201337]; thioridazine [PMID 15135088]; ticlopidine [PMID 19299527]; tocotrienol [PMID 31102695]; tolylfluanid [PMID 25028461]; topiramate [PMID 14636322]; trans-cinnamic acid [PMID 15072549]; tranylcypromine [PMID 24120545]; trazodone [PMID 12584149]; triadimefon [PMID 25028461]; triazolam [PMID 19299527]; trichostatin A [PMID 31877331]; triclosan [PMID 23899473, 29849464, 34681664]; troglitazone [PMID 10752642, 12505310, 12642470, 15466163, 15860655, 16837568 and 5 more]; troleandomycin [PMID 1740010, 2271712, 9512926, 9600717, 10828259, 11409940 and 19 more]; ursodeoxycholic acid [PMID 16678547]; valproic acid [PMID 25084468, 29154799, 29501571, 30008028]; vestitol [PMID 16204965]; voriconazole [PMID 12013365, 15328084, 15914520, 16556082]; warfarin [PMID 18420780, 20735727, 30963258].
CYP3A4 is affected by xanthenes [PMID 18686201, 20041016]; yohimbine [PMID 29782822]; zafirlukast [PMID 15370959, 16167835]; zearalenone [PMID 15569515, 28865950, 28935499, 36893891]; zileuton [PMID 15482930].
CYP3A4 is in a complex with AHR; NCOA6; NR1I2; NR1I3; RORA; RXRA.